MNXR147321: cholesterol ester acylhydrolase

Reaction: Cholesterol ester (MNXM1108466) + H2O (WATER) = cholesterol (MNXM726122) + Fatty acid (MNXM739606)
Not balanced or not checked.
Compounds:
- Cholesterol ester (MNXM1108466; keggC:C02530), C28H45O2*, charge 0, SMILES [*]C(=O)O[C@H]1CC[C@@]2(C)C(=CC[C@H]3[C@@H]4CC[C@H]([C@H](C)CCCC(C)C)[C@@]4(C)CC[C@@H]32)C1
- H2O (WATER; mnx:WATER), H2O, charge 0, SMILES [H]O[H]
- cholesterol (MNXM726122; chebi:16113), C27H46O, charge 0, SMILES CC(C)CCC[C@@H](C)[C@H]1CC[C@H]2[C@@H]3CC=C4C[C@@H](O)CC[C@]4(C)[C@H]3CC[C@]12C
- Fatty acid (MNXM739606; keggC:C00162), CHO2*, charge 0, SMILES [*]C(=O)O
EC numbers: 3.1.1.13 (sterol esterase)

The same reaction in each source database:
- KEGG R01462 (cholesterol ester acylhydrolase): Cholesterol ester + H2O <=> Cholesterol + Fatty acid
